Pathway figure: TLR4 in the pathophysiology of AKI
Paper: Toll-Like Receptors in Acute Kidney Injury. Cristina Vázquez-Carballo, et al. Int J Mol Sci. 2021 Jan;22(2):816. PMC7830297, F2
Candidate Homo sapiens genes, from OCR of the figure and alias matching: TLR4, CXCL1, CXCL2, CXCL10, CXCL9, CXCL6, CXCL11, CXCL5, CXCL14, CXCL3, CXCL8, PF4, PPBP, CXCL12, CXCL13

Caption: TLR4 in the pathophysiology of AKI. Activation of TLR4 signaling pathway has been observed in different types of AKI. On the one hand, models that reduce renal blood flow generate an increase of TLR4 expression in endothelial, tubular and leukocyte cells. Endothelial dysfunction is a common mechanism in all types of AKI. This dysfunction leads to an increase in the expression of cell-adhesion molecules, activation of the innate immune response (neutrophils and macrophages) and the concomitant maintenance of oxidative stress. On the other hand, the presence and/or release of endo/exotoxins in some AKI, allows the development of endothelial dysfunction as well as activation of platelets and complement cascade, which obstruct glomerular blood flow, decreasing glomerular filtration rate. Other pathological changes detected in different types of AKI are largely observed in the tubulointerstitial space, mainly related to accumulation of toxins. The maintenance of a partial and/or total obstruction in the urinary tract, either by an exogenous (e.g., prostatic hyperplasia) or endogenous mechanism (e.g., detritus overload), produces an increase in luminal pressure, dilation of the collecting ducts, loss of functional units and development of tubulointerstial fibrosis. The pre-renal, intrarenal and post-renal manifestations are closely linked and the affection of one compartment has a direct impact on the others, enhancing the severity of AKI. Created with BioRender.com.
